deoxyspectinabilin (cpd38308) in ModelSEED biochemistry

formula C28H33NO5, charge 0; SMILES COc1oc(CC/C(C)=C/C(C)=C/C(C)=C/C(C)=C/c2ccc([N+](=O)[O-])cc2)c(C)c(=O)c1C; InChIKey DNKUZPCQKAFHJN-FUPFHJOOSA-N

Synonyms: 2-methoxy-3,5-dimethyl-6-[(3E,5E,7E,9E)-3,5,7,9-tetramethyl-10-(4-nitrophenyl)deca-3,5,7,9-tetraen-1-yl]-4H-pyran-4-one

MetaCyc CPD-21836; ChEBI 142843

Formed in:
- S-Adenosyl-L-methionine + demethyldeoxyspectinabilin <=> S-Adenosyl-homocysteine + H+ + deoxyspectinabilin (rxn54604)
Consumed in:
- 2 O2 + 4 H+ + 4 Reduced-ferredoxins + deoxyspectinabilin <=> 3 H2O + 4 Oxidized-ferredoxins + spectinabilin (rxn58819)
- O2 + 2 H+ + 2 Reduced-ferredoxins + deoxyspectinabilin <=> H2O + 2 Oxidized-ferredoxins + (7R)-7-hydroxydeoxyspectinabilin (rxn58973)